MNXR148081: 3',5'-Cyclic-nucleotide 5'-nucleotidohydrolase

Reaction: 3',5'-Cyclic nucleotide + H2O = Nucleoside 5'-phosphate
Not balanced or not checked.
EC numbers: 3.1.4.17 (3',5'-cyclic-nucleotide phosphodiesterase)

The same reaction in each source database:
- ModelSEED rxn02334 (3',5'-Cyclic-nucleotide 5'-nucleotidohydrolase; R03259): H2O + 3',5'-Cyclic nucleotide = H+ + Nucleoside 5'-phosphate
